Regulon: NorR regulon
Organism: Serratia proteamaculans 568
Source: RegPrecise 3
Regulator type: Transcription factor
Regulation mode: activator (repressor)
Size: 3 genes in 2 operons
Method: comparative genomics reconstruction; positions are relative to the first gene's start codon
Biological process: Nitrosative stress response
Effector: Nitric oxide
Regulator family: Fis
Regulator locus tag: Spro_3032
Regulog: NorR - Enterobacteriales

Regulated operons:
- norV-norW. Site: CGATGTCAAAATGACATCA at -119 (score 5.5). Genes: norV (Spro_3033): Anaerobic nitric oxide reductase flavorubredoxin; norW (Spro_3034): Nitric oxide reductase FlRd-NAD(+) reductase (EC 1.18.1.-).
- norR. Sites: TGATGTCATTTTGACATCG at -54 (score 5.4); CATTGTCTTTATGACTAGT at -29 (score 4.5). Genes: norR (Spro_3032): anaerobic nitric oxide reductase transcription regulator, Fis family.
